Organism: Homo sapiens

Receptors in cell-cell communication lists:
- DRD2 (Dopamine receptor D2): listed by MetaLinksDB; metabolite binding; score 909; metabolite activation
- GRIN3A (Glutamate receptor ionotropic, NMDA 3A): listed by MetaLinksDB; metabolite inhibition; score 848
- KCNH2 (Voltage-gated inwardly rectifying potassium channel KCNH2): listed by MetaLinksDB; metabolite inhibition; score 700

Ligand: Amantadine